ankyrin repeat and SOCS box protein 18
KEGG ortholog K10340
Symbol: ASB18

Functional classification:
- KEGG Orthology (KO) > Brite Hierarchies > Protein families: genetic information processing > Ubiquitin system
- Ubiquitin system > Ubiquitin ligases (E3) > Multi subunit type E3 > Cul5 complex > Target recognizing subunit

Genes in model organisms:
- Homo sapiens (human): ASB18
- Mus musculus (house mouse): Asb18
- Rattus norvegicus (rat): Asb18
- Danio rerio (zebrafish): asb18

References:
- Kohroki J et al. ASB proteins interact with Cullin5 and Rbx2 to form E3 ubiquitin ligase complexes. FEBS Lett 579:6796-802 (2005) doi:10.1016/j.febslet.2005.11.016
